Regulog: MntR - Mycobacteriaceae
Species: Mycobacteriaceae
Database: RegPrecise 3
Biological process: Manganese homeostasis
Effector: Manganese ion, (Mn2+)
Regulator family: DtxR
Regulator type: Transcription factor
Regulation mode: repressor
Genomes: Mycobacterium tuberculosis H37Rv (1 genes); Mycobacterium sp. JLS (3 genes); Mycobacterium marinum M (2 genes); Mycobacterium avium 104 (2 genes); Mycobacterium smegmatis str. MC2 155 (3 genes); Mycobacterium flavescens PYR-GCK (4 genes); Mycobacterium vanbaalenii PYR-1 (4 genes); Mycobacterium abscessus ATCC 19977 (1 genes)
Most common sites: AAATACGGGTGGCCGAACTT, GTTTTCGGCTAACCTAACTT, GAATACGGCTGTCCGAAAAC, TGTTTCGGCTAGCCTCACTT, GGATACGGCCGCCCGAACTT, ATGTTCGACTACCCTCACTT

Regulated gene orthologs, most conserved first:
- mntH (Manganese transport protein MntH): 6 of 8 genomes (Mjls_4747, MMAR_4584, MAV_1044, MSMEG_5589, Mflv_1822, MAB_1031c)
- COG2119 (Predicted manganese transporter, COG2119 family): 5 of 8 genomes (Rv3848, Mjls_5425, MMAR_5398, MSMEG_5329, Mvan_4708)
- PF05908 (Protein of unknown function DUF867): 3 of 8 genomes (Mjls_4748, MAV_1043, MSMEG_5591)
- mtsA (Manganese ABC transporter, substrate-binding protein): 2 of 8 genomes (Mflv_3168, Mvan_3371)
- mtsB (Manganese ABC transporter, ATP-binding protein): 2 of 8 genomes (Mflv_3167, Mvan_3370)
- mtsC (Manganese ABC transporter, substrate-binding protein): 2 of 8 genomes (Mflv_3166, Mvan_3369)
